MNXR137179: Mannosyl phosphorylinositol ceramide synthase regulatory protein CSG2

Reaction: GDP (MNXM1103285) + mannose-inositol-P-P-ceramide (MNXM12215) = GDP-alpha-D-mannose (MNXM1104188) + inositol-phosphoryl-P-ceramide (MNXM7448)
Not balanced or not checked.
Compounds:
- GDP (MNXM1103285; chebi:58189), C10H12N5O11P2, charge -3, SMILES NC1=NC2=C(N=CN2[C@@H]2O[C@H](COP(=O)([O-])OP(=O)([O-])[O-])[C@@H](O)[C@H]2O)C(=O)N1
- mannose-inositol-P-P-ceramide (MNXM12215; seedM:cpd16820)
- GDP-alpha-D-mannose (MNXM1104188; chebi:57527), C16H23N5O16P2, charge -2, SMILES NC1=NC2=C(N=CN2[C@@H]2O[C@H](COP(=O)([O-])OP(=O)([O-])O[C@H]3O[C@H](CO)[C@@H](O)[C@H](O)[C@@H]3O)[C@@H](O)[C@H]2O)C(=O)N1
- inositol-phosphoryl-P-ceramide (MNXM7448; seedM:cpd16812)

The same reaction in each source database:
- ModelSEED rxn12883 (Mannosyl phosphorylinositol ceramide synthase regulatory protein CSG2; CSG2_2): GDP-mannose + inositol-phosphoryl-P-ceramide = GDP + mannose-inositol-P-P-ceramide
